A pathway in Rattus norvegicus.

How the pathway is wired:
- (Vegfc, Figf (Vegfd)) leads to 2xFlt4 complex
- Flt4 leads to PI3K (Pik3cg)
- PI3K (Pik3cg) leads to Akt1
- Akt1 inhibits Bad_v1
- Akt1 inhibits Casp9
- Akt1 leads to Nos3
- Bad_v1 leads to Survival
- Casp9 leads to Survival
- Nos3 leads to NO production
- NO production leads to Migration
- NO production leads to Permeability
- Flt4 leads to Plcg1 (promoted by Grb2, Shc1)
- Plcg1 leads to Itpkc
- Itpkc leads to Mapk3
- Itpkc leads to Mapk1

Members (14): Casp9, Mapk3, Plcg1, Akt1, Mapk1, Flt4, Shc1, Itpkc, Pik3cg, Vegfc, Vegfd, Grb2, Bad, Nos3

Pathway name: VEGFR-3 signaling
Rattus norvegicus pathway, WikiPathways WP1964
Classified as: vascular endothelial growth factor signaling pathway

Vascular endothelial growth factors are crucial for the vascular development and neovascularization in physiological and pathological processes in both embryo and adult. There are three isoforms of the VEGFR receptor found. This figure shows the VEGFR3 pathway as detected in lymphatic endothelial cells. Activation of the receptor results in proliferation, survival, enhanced permeability and migration of the cell.

Diagram labels: Plasma membrane; Tyr1337; Nucleus; Gene transcription; Proliferation
Literature for components:
- Plcg1: PMID 11532940
- Akt1: PMID 11532940
- Shc1: PMID 20431062
- PI3K (Pik3cg): PMID 11532940
- Vegfc: PMID 11090062
- Grb2: PMID 7970715
References:
- Mäkinen T et al. (2001) Isolated lymphatic endothelial cells transduce growth, survival and migratory signals via the VEGF-C/D receptor VEGFR-3. EMBO J. PMID 11532940
- Hamada K et al. (2000) VEGF-C signaling pathways through VEGFR-2 and VEGFR-3 in vasculoangiogenesis and hematopoiesis. Blood. PMID 11090062
- Cross MJ et al. (2003) VEGF-receptor signal transduction. Trends Biochem Sci. PMID 13678960
- Pajusola K et al. (1994) Signalling properties of FLT4, a proteolytically processed receptor tyrosine kinase related to two VEGF receptors. Oncogene. PMID 7970715
- Galvagni F et al. (2010) Endothelial cell adhesion to the extracellular matrix induces c-Src-dependent VEGFR-3 phosphorylation without the activation of the receptor intrinsic kinase activity. Circ Res. PMID 20431062